subtelomeric heterochromatin formation (GO:0031509)
Organism: Schizosaccharomyces pombe
Type: Gene Ontology causal activity model
Gene products: ago1, chp1, chp2, clr1, clr2, clr3, clr4, cul4, lsd1, lsd2, mit1, pob3, rad25, raf1, raf2, rbx1, rik1, rss1, sir2, spt16, stc1, swi6, tas3

Activities:
1. histone H3K9me/H3K9me2 demethylase activity, enabled by lsd1 [direct assay: PMID 17434129, PMID 17440621]
   occurs in: subtelomeric heterochromatin [PMID 17371846]
   part of: subtelomeric heterochromatin formation [PMID 32295063]
   is causally upstream of, positive effect (+) step 3 (sir2 histone H3K9 deacetylase activity, hydrolytic mechanism) [genetic interaction: PMID 32295063]
2. histone H3K9me/H3K9me2 demethylase activity, enabled by lsd2 [direct assay: PMID 17440621]
   occurs in: subtelomeric heterochromatin [PMID 17371846]
   part of: subtelomeric heterochromatin formation [PMID 32295063]
   is causally upstream of, positive effect (+) step 3 (sir2 histone H3K9 deacetylase activity, hydrolytic mechanism) [genetic interaction: PMID 32295063]
3. histone H3K9 deacetylase activity, hydrolytic mechanism, enabled by sir2 [experimental: PMID 16079916]
   occurs in: subtelomeric heterochromatin [PMID 16079916]
   part of: subtelomeric heterochromatin formation [PMID 16079916]
   is causally upstream of, positive effect (+) step 11 (CLRC complex histone H3K9 methyltransferase activity) [experimental: PMID 16079916]
4. H2A-H2B histone complex chaperone activity, enabled by FACT complex (made of pob3, spt16) [experimental: PMID 31837996, PMID 34731638]
   occurs in: subtelomeric heterochromatin
   part of: subtelomeric heterochromatin formation
   indirectly positively regulates (+) step 11 (CLRC complex histone H3K9 methyltransferase activity) [experimental: PMID 31837996, PMID 34731638]
5. activity of rss1 [no data found: GO_REF:0000015]
   occurs in: nucleus [PMID 16823372, PMID 38048463]
   part of: subtelomeric heterochromatin formation [PMID 38048463]
   is causally upstream of, positive effect (+) step 6 (rad25 activity) [physical interaction: PMID 38048463]
6. activity of rad25 [no data found: GO_REF:0000015]
   occurs in: nucleus [PMID 16823372]
   part of: subtelomeric heterochromatin formation [PMID 38048463]
   is causally upstream of, positive effect (+) step 7 (ago1 RNA endonuclease activity producing 5'-phosphomonoesters, hydrolytic mechanism) [physical interaction: PMID 17043360]
7. RNA endonuclease activity producing 5'-phosphomonoesters, hydrolytic mechanism, enabled by ago1 (part of RITS complex) [direct assay: PMID 24095277]
   occurs in: subtelomeric heterochromatin [PMID 15475954]
   part of: subtelomeric heterochromatin formation [PMID 28404620]
   directly positively regulates (+) step 10 (stc1 protein-macromolecule adaptor activity) [direct assay: PMID 24095277]
   is causally upstream of, positive effect (+) step 8 (tas3 protein-macromolecule adaptor activity) [direct assay: PMID 24095277]
8. protein-macromolecule adaptor activity, enabled by tas3 [physical interaction: PMID 17531816]
   occurs in: subtelomeric heterochromatin [PMID 15475954, PMID 15743828]
   part of: subtelomeric heterochromatin formation [GO_REF:0000111]
   directly positively regulates (+) step 9 (chp1 protein binding) [physical interaction: PMID 17531816]
9. protein binding, enabled by chp1 [physical interaction: PMID 18345014, PMID 22474355]
   occurs in: subtelomeric heterochromatin [PMID 15372076, PMID 15475954, PMID 15743828]
   part of: subtelomeric heterochromatin formation [PMID 15372076, PMID 15743828, PMID 22081013]
   indirectly positively regulates (+) step 11 (CLRC complex histone H3K9 methyltransferase activity) [physical interaction: PMID 18345014, PMID 22474355]
10. protein-macromolecule adaptor activity, enabled by stc1 [physical interaction: PMID 20211136]
   occurs in: subtelomeric heterochromatin
   part of: subtelomeric heterochromatin formation [PMID 20211136]
   directly positively regulates (+) step 11 (CLRC complex histone H3K9 methyltransferase activity) [physical interaction: PMID 20211136]
11. histone H3K9 methyltransferase activity, enabled by CLRC complex (made of clr4, cul4, raf1, raf2, rbx1, rik1) [direct assay: PMID 10949293]
   occurs in: subtelomeric heterochromatin
   part of: subtelomeric heterochromatin formation
   provides input for step 14 (swi6 histone H3K9me2/3 reader activity) [direct assay: PMID 10949293]; step 13 (chp2 histone H3K9me2/3 reader activity) [direct assay: PMID 10949293]; step 12 (chp1 histone H3K9me2/3 reader activity) [direct assay: PMID 10949293]
12. histone H3K9me2/3 reader activity, enabled by chp1 [experimental: PMID 19362535]
   occurs in: subtelomeric heterochromatin [PMID 15372076, PMID 15475954, PMID 15743828]
   part of: subtelomeric heterochromatin formation [PMID 15372076, PMID 15743828, PMID 22081013]
13. histone H3K9me2/3 reader activity, enabled by chp2 [experimental: PMID 30110338]
   occurs in: subtelomeric heterochromatin [PMID 15372076, PMID 18809570]
   part of: subtelomeric heterochromatin formation [PMID 10835380]
   directly positively regulates (+) step 15 (SHREC complex histone H3K14 deacetylase activity, hydrolytic mechanism) [experimental: PMID 30110338]
14. histone H3K9me2/3 reader activity, enabled by swi6 [direct assay: PMID 22683269]
   occurs in: subtelomeric heterochromatin [PMID 15372076, PMID 18809570, PMID 20929775, PMID 7660126]
   part of: subtelomeric heterochromatin formation [PMID 25245948]
   directly positively regulates (+) step 15 (SHREC complex histone H3K14 deacetylase activity, hydrolytic mechanism) [direct assay: PMID 22683269]
15. histone H3K14 deacetylase activity, hydrolytic mechanism, enabled by SHREC complex (made of clr1, clr2, clr3, mit1)
   occurs in: subtelomeric heterochromatin
   part of: subtelomeric heterochromatin formation